Organism: Homo sapiens
Source: CORUM
Cell line: in vitro
Purification: gst pull down
Reference: PMID 16326836

Subunits (2):
- NR1H4 (nuclear receptor subfamily 1 group H member 4): Bile acid receptor
- SAFB (scaffold attachment factor B): Scaffold attachment factor B1

Complex: NR1H4-SAFB complex
Formation of NR1H4-SAFB complex is enhanced by ligand. SAFB expression is decreased during 3T3-L1 mouse cell differentiation into adipocytes.
Synonyms: FXR-SAFB1 complex
Functions: nucleus; cellular response to hormone stimulus; negative regulation of DNA-templated transcription
Drugs: Using luciferase reporter gene experiments in COS-1 cells, it was shown that (the non-FDA approved FXR agonist) GW4064 increases the activity of the NR1H4-SAFB complex (PMID: 16326836). However, SAFB acts as inhibitor of FXR transactivation activity.
